Metabolic Interactions in the Gut Microbiome (SBML model, repository sybila/biodivine-boolean-models)

Publication: PMID 26102287

We present a novel methodology to construct a Boolean dynamic model from time series metagenomic information and integrate this modeling with genome-scale metabolic network reconstructions to identify metabolic underpinnings for microbial interactions. We apply this in the context of a critical health issue: clindamycin antibiotic treatment and opportunistic Clostridium difficile infection. Our model recapitulates known dynamics of clindamycin antibiotic treatment and C. difficile infection and predicts therapeutic probiotic interventions to suppress C. difficile infection. Genome-scale metabolic network reconstructions reveal metabolic differences between community members and are used to explore the role of metabolism in the observed microbial interactions. In vitro experimental data validate a key result of our computational model, that B. intestinihominis can in fact slow C. difficile growth.

Compartments: extracellular; cytosol

Species
- Coprobacillus [extracellular]: symbol S_10; fixed. Genus: Coprobacillus Family: Erysipelotrichaceae
- Enterobacteriaceae [cytosol]: symbol S_1; initial 0; levels 0-1. Family: Enterobacteriaceae Order: Enterobacterales Klebsiella species and Escherichia coli (E. coli) are part of the Enterobacteriaceae family and are commonly found in the gut microbiome.
- Enterococcus [cytosol]: symbol S_2; initial 0; levels 0-1. Genus: Enterococcus Family: Enterococcaceae Opportunistic Pathogen
- Blautia [cytosol]: symbol S_3; initial 0; levels 0-1. Genus: Blautia Family: Lachnospiraceae Blautia are common gut bacteria and aid in the digestion of complex carbohydrates.
- Other [cytosol]: symbol S_4; initial 0; levels 0-1. Refers to microorganisms that are not in the ten most abundant genera in the gut microbiome.
- Lachnospiraceae [cytosol]: symbol S_5; initial 0; levels 0-1. Family: Lachnospiraceae Order: Clostridiales Lachnospiraceae is an common member of the human gut microbiota that degrades complex polysaccharides to short-chain fatty acids.
- Mollicutes [cytosol]: symbol S_6; initial 0; levels 0-1. Class: Mollicutes Phylum: Tenericutes Experiment data on mice gut bacteria indicates that Mollicutes is an abundant member of the gut microbiome.
- Akkermansia  [cytosol]: symbol S_7; initial 0; levels 0-1. Genus: Akkermansia Family: Akkermansiaceae Gram-negative bacteria Akkermansia is one of the most abundant members of the human gut microbiota.
- Barnesiella [cytosol]: symbol S_8; initial 0; levels 0-1. Genus : Barnesiella Family: Porphyromonadaceae Gram-negative bacteria Barnesiella is usually only found at relatively ow levels in the gut.
- Clostridium_difficile [cytosol]: symbol S_9; initial 0; levels 0-1. Genus: Clostridium Family: Clostridiaceae Spore-forming, gram-positive bacillus Opportunistic pathogen
- Clindamycin  [cytosol]: symbol S_11; initial 0; levels 0-1. An antibiotic that is known to be effective against some gram-positive and anaerobic bacteria. The summarized mechanism of action is that it is effective by blocking peptide formation via direct binding to sites on ribosomes, which inhibits cell growth.
- Lachnospiraceae_other  [cytosol]: symbol S_12; initial 0; levels 0-1. Family: Lachnospiraceae Order: Clostridiales Lachnospiraceae is an common member of the human gut microbiota that degrades complex polysaccharides to short-chain fatty acids.

Logical rules
- Enterobacteriaceae [cytosol]: level 1 if S_1 = 1; otherwise 0
   inputs: Enterobacteriaceae [cytosol] (activates)
   Enterobacteriaceae activates itself.
- Enterococcus [cytosol]: level 1 if S_1 = 1 or S_9 = 1 or S_6 = 1 or S_3 = 1 or not (S_9 = 1 or S_1 = 1 or S_3 = 1 or S_10 = 1 or S_6 = 1); otherwise 0
   inputs: Clostridium_difficile [cytosol] (activates), Enterobacteriaceae [cytosol] (activates), Blautia [cytosol] (activates), Coprobacillus [extracellular] (inhibits), Mollicutes [cytosol] (activates)
   Blautia, Clostridium_difficile, Enterobacteriaceae, and Mollicutes are positive regulators of Enterococcus. Coprobacillus is a non-dominant inhibitor of Enterococcus.
- Blautia [cytosol]: level 1 if S_2 = 1 or S_3 = 1 or S_10 = 1 and not (S_3 = 1) or S_3 = 1 and not (S_10 = 1); otherwise 0
   inputs: Blautia [cytosol] (dual effect), Coprobacillus [extracellular] (dual effect), Enterococcus [cytosol] (activates)
   Blautia activates itself when Coprobacillus is inactive. Coprobacillus activates Blautia when Blautia is inactive. Enterococcus also activates Blautia.
- Other [cytosol]: level 1 if S_5 = 1 and not (S_11 = 1) or S_4 = 1 and not (S_11 = 1) or S_12 = 1 and not (S_11 = 1); otherwise 0
   inputs: Lachnospiraceae [cytosol] (activates), Other [cytosol] (activates), Clindamycin  [cytosol] (inhibits), Lachnospiraceae_other  [cytosol] (activates)
   Other, Lachnospiraceae_other, and Lachnospiraceae are activators of Other. Clindamycin is a negative regulator of Other which expresses dominance over Other, Lachnospiraceae_other, and Lachnospiraceae.
- Lachnospiraceae [cytosol]: level 1 if S_4 = 1 and not (S_11 = 1) or S_5 = 1 and not (S_11 = 1) or S_12 = 1 and not (S_11 = 1); otherwise 0
   inputs: Lachnospiraceae [cytosol] (activates), Other [cytosol] (activates), Clindamycin  [cytosol] (inhibits), Lachnospiraceae_other  [cytosol] (activates)
   Other, Lachnospiraceae_other, and Lachnospiraceae activate Lachnospiraceae. Clindamycin is a negative regulator of Lachnospiraceae which expresses dominance over Other, Lachnospiraceae_other, and Lachnospiraceae.
- Mollicutes [cytosol]: level 1 if S_6 = 1; otherwise 0
   inputs: Mollicutes [cytosol] (activates)
   Mollicutes activates itself.
- Akkermansia  [cytosol]: level 1 if S_10 = 1; otherwise 0
   inputs: Coprobacillus [extracellular] (activates)
   Akkermansia is activated by Coprobacillus.
- Barnesiella [cytosol]: level 1 if S_5 = 1 and not (S_11 = 1) or S_12 = 1 and not (S_11 = 1) or S_4 = 1 and not (S_11 = 1); otherwise 0
   inputs: Lachnospiraceae [cytosol] (activates), Other [cytosol] (activates), Clindamycin  [cytosol] (inhibits), Lachnospiraceae_other  [cytosol] (activates)
   Other, Lachnospiraceae_other, and Lachnospiraceae activate Barnesiella. Clindamycin is a negative regulator of Barnesiella which expresses dominance over Lachnospiraceae, Lachnospiraceae_other, and Other.
- Clostridium_difficile [cytosol]: level 1 if S_9 = 1 and not (S_8 = 1); otherwise 0
   inputs: Clostridium_difficile [cytosol] (activates), Barnesiella [cytosol] (inhibits)
   Clostridium_difficile activates itself. Barnesiella is a negative regulator of Clostricium_difficile which also expresses dominance over it.
- Clindamycin  [cytosol]: level 1 if S_11 = 1; otherwise 0
   inputs: Clindamycin  [cytosol] (activates)
   Clindamycin activates itself.
- Lachnospiraceae_other  [cytosol]: level 1 if S_5 = 1 and not (S_11 = 1) or S_4 = 1 and not (S_11 = 1) or S_12 = 1 and not (S_11 = 1); otherwise 0
   inputs: Lachnospiraceae [cytosol] (activates), Other [cytosol] (activates), Clindamycin  [cytosol] (inhibits), Lachnospiraceae_other  [cytosol] (activates)
   Other, Lachnospiraceae_other, and Lachnospiraceae are activators of Lachnospiraceae_other. Clindamycin is a negative regulator of Lachnospiraceae_other which expresses dominance over Other, Lachnospiraceae_other, and Lachnospiraceae.